Relations of Homo sapiens COX7B in Comparative Toxicogenomics Database, through Pathway Commons
This database curates links between chemicals and genes. Its gene-to-gene pairs are inferred by rule, often only because both genes are linked to the same chemical, so the cited papers may not show a direct effect.

COX7B has its expression controlled by INS [PMID 28628672]; NOG [PMID 27188386].
COX7B has its state changed by AQP7 [PMID 11972053, 32406909]; AQP9 [PMID 11972053, 19341753, 32406909]; AS3MT [PMID 28537708, 32406909]; CTSL [PMID 23968587, 32406909]; GSTO1 [PMID 16930657, 32406909]; PNP [PMID 12928150, 19248796, 32406909]; SLCO1B1 [PMID 16479312, 32406909].
COX7B is affected by 17beta-estradiol [PMID 23019147]; 2,3,7,8-tetrachlorodibenzodioxine [PMID 20399798, 23152189]; 2-methylcholine [PMID 21179406]; 3-isobutyl-1-methyl-7H-xanthine [PMID 28628672]; 4,4'-sulfonyldiphenol [PMID 28628672]; Arsenic Trioxide [PMID 25258189]; CD437 [PMID 12958071]; Copper [PMID 20971185]; Resveratrol [PMID 23557933]; Selenium [PMID 19244175]; acrolein [PMID 32699268]; all-trans-retinoic acid [PMID 33167477]; alpha-pinene [PMID 32699268]; arsenite(3-) [PMID 32406909]; atrazine [PMID 22378314, 27114639]; benzo[a]pyrene [PMID 27901495]; bisphenol A [PMID 30903817]; bisphenol F [PMID 28628672]; bleomycin A5 [PMID 21040473]; cadmium atom [PMID 35301059]; chloropicrin [PMID 26352163]; cobalt dichloride [PMID 19376846]; cyclosporin A [PMID 20106945, 25562108]; dexamethasone [PMID 28628672]; dicrotophos [PMID 28302478].
COX7B is affected by dorsomorphin [PMID 27188386]; doxorubicin [PMID 29803840]; indometacin [PMID 28628672]; isotretinoin [PMID 20436886]; lead(0) [PMID 37386098]; lipopolysaccharide [PMID 31059760]; methyl methanesulfonate [PMID 23649840]; methylmercury chloride [PMID 28001369]; ozone [PMID 32699268, 35430440]; paracetamol [PMID 22230336, 25704631, 31059760]; phenobarbital [PMID 19159669]; potassium chromate [PMID 22714537]; rotenone [PMID 18191903]; sodium arsenite [PMID 34032870]; temozolomide [PMID 31758290]; thapsigargin [PMID 22378314]; tunicamycin [PMID 22378314]; valproic acid [PMID 23179753, 25979313, 26272509, 27188386]; volatile organic compound [PMID 32699268]; zidovudine [PMID 7807166, 16894629].
COX7B is in a complex with G3BP1.